LINC00163 (Homo sapiens): relations recorded in Comparative Toxicogenomics Database
Pathway Commons computed the links between genes from records about chemicals. Many just mean that two genes share a chemical or a treatment in the cited papers.

LINC00163 has its state changed by AQP7 [PMID 11972053, 32406909]; AQP9 [PMID 11972053, 19341753, 32406909]; AS3MT [PMID 28537708, 32406909]; CTSL [PMID 23968587, 32406909]; GSTO1 [PMID 16930657, 32406909]; PNP [PMID 12928150, 19248796, 32406909]; SLCO1B1 [PMID 16479312, 32406909].
LINC00163 is affected by aristolochic acid A [PMID 33212167]; arsenite(3-) [PMID 32406909]; malathion [PMID 37047231].
LINC00163 is in a complex with G3BP1.